UFD1 (SGD:S000003280)
Organism: Saccharomyces cerevisiae S288C
Type: Gene Ontology causal activity model

Annotated activities:
- UFD1 acts in cytoplasm protein quality control by the ubiquitin-proteasome system [PMID 18812321]
- UFD1 acts in proteasome-mediated ubiquitin-dependent protein catabolic process [PMID 20206597]
- UFD1 acts in nonfunctional rRNA decay [PMID 22505030]
- UFD1 acts in ERAD pathway [PMID 11740563]
- UFD1 acts in RADAR pathway [PMID 41076631]
- UFD1 acts in positive regulation of protein localization to nucleus [PMID 11733065]
- UFD1 acts in mitochondria-associated ubiquitin-dependent protein catabolic process [PMID 32118579]
- UFD1 acts in ribosome-associated ubiquitin-dependent protein catabolic process [PMID 23358411]
- UFD1 acts in protein localization to vacuole (input CPS1) [PMID 29444958]
- UFD1 acts in DNA replication termination [PMID 31509741]
- UFD1 acts in retrograde protein transport, ER to cytosol [PMID 11813000]
- UFD1 has polyubiquitin modification-dependent protein binding [PMID 16004872]
- UFD1 has ubiquitin binding [PMID 16004872]
Other statements:
- UFD1 (located in cytosol) [PMID 26928762]
- UFD1 (located in nucleus) [PMID 11733065]
- UFD1 (part of Doa10p ubiquitin ligase complex) [PMID 16873065]
- UFD1 (part of Hrd1p ubiquitin ligase ERAD-L complex) [PMID 16873065]
- UFD1 (part of RQC complex) [PMID 23178123]
- UFD1 (part of VCP-NPL4-UFD1 AAA ATPase complex) [PMID 11733065]
- UFD1 (part of replisome) [PMID 31509741]